Regulon: CzrA regulon
Species: Bacillus licheniformis DSM 13
Database: RegPrecise 3
Biological process: Zinc resistance; Nickel resistance; Copper resistance; Cobalt resistance; Cadmium resistance
Effector: Zinc ion, (Zn2+); Silver ion, (Ag+); Nickel ion, (Ni2+); Copper ion, (Cu2+); Cobalt ion, (Co2+); Cadmium, ion (Cd2+)
Regulator family: ArsR
Regulator locus tag: BLi02201
Regulog: CzrA - Bacillales
Regulator type: Transcription factor
Regulation mode: repressor
Size: 2 genes in 2 operons
Method: comparative genomics reconstruction; positions are relative to the first gene's start codon

Regulated operons:
- czcD. Site: AATATGAATACATGATCATATA at -45 (score 6.6). Genes: czcD (BLi03452): Cation diffusion facilitator family transporter.
- cadA. Site: TATATGCGTATATGCTCATATA at -61 (score 6.9). Genes: cadA (BLi03539): Cadmium-transporting ATPase (EC 3.6.3.3).
